MNXR147803: 3-oxoacyl-[acyl-carrier-protein] reductase (NADH)

Reaction: NADH (MNXM10) + H(+) (MNXM1) + a 3-oxoacyl-[acyl-carrier protein] (MNXM7099) = a (3R)-3-hydroxyacyl-[acyl-carrier protein] (MNXM738487) + NAD(+) (MNXM8)
Mass and charge balanced.
EC numbers: 1.1.1.212 (3-oxoacyl-[acyl-carrier-protein] reductase (NADH))

The same reaction in each source database:
- MetaCyc 1.1.1.212-RXN: a (3R)-3-hydroxyacyl-[acyl-carrier protein] + NAD+ <= a 3-oxoacyl-[acyl-carrier protein] + NADH + H+
